AMP biosynthesis via de novo pathway in Solibacter usitatus (strain Ellin6076)

Class: Purine metabolism

Sub-pathway: AMP from IMP
Step 1 of 2: Adenylosuccinate synthetase, gene purA (Acid_2022), UniProt Q026Q7, EC 6.3.4.4
  IMP + L-aspartate + GTP = N(6)-(1,2-dicarboxyethyl)-AMP + GDP + phosphate + 2 H(+) [RHEA:15753]
  Cofactors: Mg(2+)
  Location: Cytoplasm
  Evidence for the pathway: by sequence model
